Phosphatidylinositol-4-phosphate 3-kinase C2 domain-containing subunit gamma (gene PIK3C2G, UniProt O75747, HMDBP01139, locus 12p12); also called PI3K-C2-gamma, Phosphoinositide 3-kinase-C2-gamma, PtdIns-3-kinase C2 subunit gamma

Organism: Homo sapiens
Type: enzyme
EC: 2.7.1.137, 2.7.1.154
Location: Peripheral membrane protein; Membrane
General function: Involved in binding
Specific function: In vitro, phosphorylates PtdIns and PtdIns4P but not PtdIns(4,5)P2
Domains: PX (PF00787), PI3_PI4_kinase (PF00454), PI3K_C2 (PF00792), PI3K_rbd (PF00794), PI3Ka (PF00613)

Associated metabolites
Adenosine triphosphate; ADP

Gene Ontology
Component: phosphoinositide 3-kinase complex; macromolecular complex; protein complex
Function: protein binding; lipid binding; phospholipid binding; phosphoinositide binding; inositol or phosphatidylinositol kinase activity; lipid kinase activity; phosphoinositide 3-kinase activity; 1-phosphatidylinositol-3-kinase activity; binding; catalytic activity; transferase activity; transferase activity, transferring phosphorus-containing groups; kinase activity; phosphotransferase activity, alcohol group as acceptor
Process: phospholipid metabolic process; phosphoinositide phosphorylation; phosphoinositide metabolic process; glycerophospholipid metabolic process; phosphoinositide-mediated signaling; second-messenger-mediated signaling; cellular process; biological regulation; regulation of biological process; metabolic process; organophosphate metabolic process; cell communication; intracellular signal transduction; regulation of cellular process; signal transduction

References
PMID 15489334, PMID 17924679, PMID 9878262